Enzyme: O-phosphoseryl-tRNASec kinase
EC 2.7.1.164
Class: Transferases > Transferring phosphorus-containing groups > Phosphotransferases with an alcohol group as acceptor
Systematic name: ATP:L-seryl-tRNASec O-phosphotransferase
Also called: PSTK; phosphoseryl-tRNA[Ser]Sec kinase; phosphoseryl-tRNASec kinase

Reaction:
* ATP + L-seryl-tRNASec = ADP + O-phospho-L-seryl-tRNASec

Reactions in KEGG:
* L-Seryl-tRNA(Sec) + ATP <=> O-Phosphoseryl-tRNA(Sec) + ADP (R08223)

Substrates:
* ATP; L-seryl-tRNA(Sec)

Products:
* ADP; O-phospho-L-seryl-tRNASec

Pathways:
* Selenocompound metabolism (map00450)
* Aminoacyl-tRNA biosynthesis (map00970)

Comment:
* In archaea and eukarya selenocysteine formation is achieved by a two-step process: O-phosphoseryl-tRNASec kinase (PSTK) phosphorylates the endogenous L-seryl-tRNASec to O-phospho-L-seryl-tRNASec, and then this misacylated amino acid-tRNA species is converted to L-selenocysteinyl-tRNASec by EC 2.9.1.2 (Sep-tRNA:Sec-tRNA synthase).

Orthologs:
* O-phosphoseryl-tRNA(Sec) kinase (PSTK, K10837): human PSTK

History:
* EC 2.7.1.164 created 2009

References:
* Carlson BA et al. Identification and characterization of phosphoseryl-tRNA[Ser]Sec kinase. Proc Natl Acad Sci U S A 101:12848-53 (2004) PMID:15317934
* Sherrer RL et al. Characterization and evolutionary history of an archaeal kinase involved in selenocysteinyl-tRNA formation. Nucleic Acids Res 36:1247-59 (2008) PMID:18174226
* Khangulov SV et al. Selenium-containing formate dehydrogenase H from Escherichia coli: a molybdopterin enzyme that catalyzes formate oxidation without oxygen transfer. Biochemistry 37:3518-28 (1998) PMID:9521673
